Equation: (2S)-2-amino-4-deoxychorismate + H2O = (5S,6S)-6-amino-5-hydroxycyclohexa-1,3-diene-1-carboxyate + pyruvate
Left side:
- (2S)-2-amino-4-deoxychorismate [2-azaniumyl-2-deoxyisochorismate]: CHEBI:58792; formula C10H10NO5, charge -1; SMILES C=C(O[C@H]1C=CC=C(C(=O)[O-])[C@@H]1[NH3+])C(=O)[O-]
- H2O [water]: CHEBI:15377; formula H2O, charge 0; SMILES O
Right side:
- (5S,6S)-6-amino-5-hydroxycyclohexa-1,3-diene-1-carboxyate [(2S,3S)-2,3-dihydro-3-hydroxyanthranilic acid zwitterion]: CHEBI:60849; formula C7H9NO3, charge 0; SMILES [NH3+][C@H]1C(C(=O)[O-])=CC=C[C@@H]1O
- pyruvate: CHEBI:15361; formula C3H3O3, charge -1; SMILES CC(=O)C(=O)[O-]
Reaction SMILES (left to right): C=C(O[C@H]1C=CC=C(C(=O)[O-])[C@@H]1[NH3+])C(=O)[O-].[H]O[H]>>[NH3+][C@H]1C(C(=O)[O-])=CC=C[C@@H]1O.CC(=O)C(=O)[O-]
Status: approved, chemically balanced.

Enzymes curated in Swiss-Prot (3 proteins, 2 organisms):
- Pseudomonas aeruginosa (strain ATCC 15692 / DSM 22644 / CIP 104116 / JCM 14847 / LMG 12228 / 1C / PRS 101 / PAO1): phzD1 (P0DPB9; experimental; PMID:12741825); phzD2 (P0DPC1; experimental; PMID:12741825)
- Pseudomonas fluorescens: phzD (Q51790; experimental; PMID:21454481)

Literature: PMID:11591691, PMID:12741825

Enzyme classification: EC 3.3.2.15, trans-2,3-dihydro-3-hydroxyanthranilic acid synthase
Cross-references: MetaCyc RXN-9030
Rhea entry RHEA:49456.
